A KEGG ortholog group

Functional classification
KEGG Orthology (KO) > Brite Hierarchies > Protein families: signaling and cellular processes > Bacterial toxins
Bacterial toxins > Type I toxins: Toxins that act from the cell surface > Superantigens

Name of this ortholog: superantigen YpmA
KEGG ortholog K11010
Symbol: ympA

References
Ito Y et al. Sequence analysis of the gene for a novel superantigen produced by Yersinia pseudotuberculosis and expression of the recombinant protein. J Immunol 154:5896-906 (1995) PMID:7751634
Muller-Alouf H et al. Superantigen bacterial toxins: state of the art. Toxicon 39:1691-701 (2001) doi:10.1016/S0041-0101(01)00156-8
Alouf JE and Muller-Alouf H. Staphylococcal and streptococcal superantigens: molecular, biological and clinical aspects. Int J Med Microbiol 292:429-40 (2003) doi:10.1078/1438-4221-00232
